Transport systems of one family in the Transporter Classification Database (Ribosomally synthesized protein/peptide toxins/agonists that target channels and carriers).

Conotoxin Bu28 of 76 aas and 1 or 2 TMSs.
  Example: CTx Bu28 of Conus bullatus (Bubble cone)
  Protein: P0CY83 - Conotoxin Bu28 - Conus bullatus (Bubble cone) - Secreted

α/κ-conotoxin-like fe14.1 of 76 aas and 1 or 2 TMSs. It is an inhibitor of Kv1.6 channel and nAChR subtypes (Imperial et al. 2006).
  Example: CoTx of Conus ferrugineus
  Protein: Q0N4U4 - Alpha/kappa-conotoxin-like fe14.1 - Conus ferrugineus (Cone snail) - Secreted

This is The Conotoxin J (CTx J) Family (TC 8.B.38).